Pathway figure: Negative feedback regulates the RAS/MAPK pathway
Paper: ETS-targeted therapy: can it substitute for MEK inhibitors?. Osamu Tetsu, et al. Clin Transl Med. 2017;6:16. PMC5418169, F1

Caption: Negative feedback regulates the RAS/MAPK pathway. Although MAPK signaling was previously considered linear, autoregulatory negative feedback loops precisely control signaling output. MEK inhibitors reduce activity of ERK1 and ERK2 and then relieve the feedback inhibition of RAF, resulting in enhancement of RAF kinase activity. Likewise, ETS1-targeted therapy may activate ERK1 and ERK2 by inhibiting DUSP6, which is an ETS1 transcriptional target
